Glycine, serine, alanine, and threonine metabolism in an organism that the file does not name
Subsystem of Published model iRS605_fixed, a genome-scale metabolic model of an organism that the file does not name. It holds 1 reaction.
The model file names no subsystems; reactions are grouped by the subsystem or pathway that their identifiers have in BiGG, VMH, KEGG or MetaCyc, so a group may be only a fragment of its pathway.

- L-Serine + 5,6,7,8-Tetrahydrofolate → Glycine + H2O + 5,10-Methylenetetrahydrofolate in the cytosol. glycine hydroxymethyltransferase, no gene assigned.